Molybdenum
Anas, Comparative Toxicogenomics Database, MeSH D008982

Molybdenum results in decreased activity of protein:
- XDH (PMID 25940730)

Effects on cell and tissue processes:
- Molybdenum results in increased lipid catabolic process, in Kidney (PMID 25940730)
- Molybdenum results in increased nitric-oxide synthase activity, in Kidney, Mitochondria (PMID 25940730)
